Organism: Homo sapiens
EC: 2.7.1.67

## Reactions catalysed
1-Phosphatidyl-D-myo-inositol => 
PI(16:0/18:1(9Z)) + Adenosine triphosphate => PIP(18:1(9Z)/16:0) + Adenosine diphosphate
PI(16:0/18:1(9Z)) + Adenosine triphosphate => PIP[4](16:0|18:1(9z)) + Adenosine diphosphate
PI(16:0/18:1(9Z)) + Adenosine triphosphate => PIP[4'](16:0/18:1(9Z)) + Adenosine diphosphate
1-Phosphatidyl-D-myo-inositol + Adenosine triphosphate => 1-phosphatidyl-1D-myo-inositol 4-phosphate + Adenosine diphosphate

## Function
Acts on phosphatidylinositol (PtdIns) in the first committed step in the production of the second messenger inositol- 1,4,5,-trisphosphate

Enzyme or complex: Phosphatidylinositol 4-kinase alpha (PI4KA, UniProt P42356)